Organism: Homo sapiens
Source: UbiBrowser, known E3 ligase substrates

Substrates (7):
- ATG16L1 (autophagy related 16 like 1): PMID 30770803
- CFI (complement factor I): PMID 23585478
- GFAP (glial fibrillary acidic protein): PMID 27798231
- MAP1B (microtubule associated protein 1B): PMID 19168853
- MAP1S (microtubule associated protein 1S): PMID 19168853
- SHH (sonic hedgehog signaling molecule): PMID 31503551
- TBCB (tubulin folding cofactor B)

E3 family: BTB_3
E3 ubiquitin ligase: GAN (gigaxonin)
